EPHA4 (Homo sapiens): relations recorded in PhosphoSitePlus

EPHA4 controls phosphorylation of GMPR [PMID 35148834].